A lipid-related gene of Saccharomyces cerevisiae S288c (LIPID MAPS Proteome Database).

EC Number: 3.1.3.16;
Catalytic Activity: [a protein]-serine/threonine phosphate + H(2)O = [a protein]-serine/threonine + phosphate.
Cofactor: Name=Mg(2+); Xref=ChEBI:CHEBI:18420; Evidence={ECO:0000250}; Name=Mn(2+); Xref=ChEBI:CHEBI:29035; Evidence={ECO:0000250}; Note=Binds 2 magnesium or manganese ions per subunit. {ECO:0000250};
Cofactor: Name=Mg(2+); Xref=ChEBI:CHEBI:18420; Evidence= ; Name=Mn(2+); Xref=ChEBI:CHEBI:29035; Evidence= ; Note=Binds 2 magnesium or manganese ions per subunit. ;
Function: Responsible, together with PTC3, for the dephosphorylation of the cyclin-dependent protein kinase CDC28
Function: Responsible, together with PTC3, for the dephosphorylation of the cyclin-dependent protein kinase CDC28. {ECO:0000269 PubMed:10580002}.
Similarity: Belongs to the PP2C family
Similarity: Belongs to the PP2C family. {ECO:0000305}.
GO function: metal ion binding (IEA); protein serine/threonine phosphatase activity (IDA)
GO process: DNA damage checkpoint (IGI); endoplasmic reticulum unfolded protein response (IMP); inactivation of MAPK activity involved in osmosensory signaling pathway (IDA); protein dephosphorylation (IDA); regulation of cyclin-dependent protein serine/threonine kinase activity (IMP)
Domains: Protein phosphatase 2C; Protein phosphatase 2C (PP2C)-like domain; Protein phosphatase 2C, manganese/magnesium aspartate binding site

Together, these records describe PTC2, type 2C protein phosphatase PTC2 (Saccharomyces cerevisiae S288c).